MNXR145761: NAD nucleosidase

Reaction: ADP-beta-D-ribose + nicotinamide = H(+) + NAD(+) + H2O
Mass and charge balanced.
Compounds:
- ADP-beta-D-ribose (MNXM1104545; chebi:191409), C15H23N5O14P2, charge 0, SMILES NC1=C2N=CN([C@@H]3O[C@H](COP(=O)(O)OP(=O)(O)OC[C@H]4O[C@@H](O)[C@H](O)[C@@H]4O)[C@@H](O)[C@H]3O)C2=NC=N1
- nicotinamide (MNXM216; chebi:17154), C6H6N2O, charge 0, SMILES NC(=O)C1=CC=CN=C1
- H(+) (MNXM1; mnx:PROTON), H, charge 1, SMILES [H+]
- NAD(+) (MNXM8; chebi:57540), C21H26N7O14P2, charge -1, SMILES NC(=O)C1=CC=C[N+]([C@@H]2O[C@H](COP(=O)([O-])OP(=O)([O-])OC[C@H]3O[C@@H](N4C=NC5=C4N=CN=C5N)[C@H](O)[C@@H]3O)[C@@H](O)[C@H]2O)=C1
- H2O (WATER; mnx:WATER), H2O, charge 0, SMILES [H]O[H]
EC numbers: 2.4.2; 3.2.2.5 (NAD(+) glycohydrolase); 3.2.2.6 (ADP-ribosyl cyclase/cyclic ADP-ribose hydrolase); 3.5.1.-

The same reaction in each source database:
- BiGG NADN (NAD nucleosidase): ADPribose C15H21N5O14P2 + H+ + Nicotinamide = H2O H2O + Nicotinamide adenine dinucleotide
- BiGG NADNe (NAD nucleosidase,extracellular): H+ + Nicotinamide + ADPribose C15H21N5O14P2 = H2O H2O + Nicotinamide adenine dinucleotide
- BiGG NADNm (NAD nucleosidase mitochondrial): ADPribose C15H21N5O14P2 + H+ + Nicotinamide = H2O H2O + Nicotinamide adenine dinucleotide
- KEGG R00102 (NAD+ glycohydrolase): NAD+ + H2O <=> Nicotinamide + ADP-ribose
- MetaCyc NADNUCLEOSID-RXN: H2O + NAD+ => H+ + ADP-D-ribose + nicotinamide
- MetaCyc RXN-13859: NAD+ + H2O => ADP-D-ribose + nicotinamide + H+
- Rhea 16301: NAD(+) + H2O = ADP-D-ribose + nicotinamide + H(+)
- SABIO-RK 683: NAD+ + H2O = Nicotinamide + ADPribose
- ModelSEED rxn00075 (NAD nucleosidase, mitochondrial; DPN hydrolase; DPNase; NAD glycohydrolase; NAD hydrolase; NAD nucleosidase; NAD+ glycohydrolase; NAD+ nucleosidase; NADNm; NADase; diphosphopyridine nucleosidase; nicotinamide adenine dinucleotide glycohydrolase; nicotinamide adenine dinucleotide nucleosidase): H2O + NAD = H+ + Nicotinamide + ADPribose
- ModelSEED rxn14307 (NAD+ glycohydrolase; DPN hydrolase; DPNase; NAD glycohydrolase; NAD hydrolase; NAD nucleosidase; NAD+ nucleosidase; NADase; R00102; diphosphopyridine nucleosidase; nicotinamide adenine dinucleotide glycohydrolase; nicotinamide adenine dinucleotide nucleosidase): H2O + NAD = H+ + Nicotinamide + ADPribose
- ModelSEED rxn20263 (NADase; DPN hydrolase; DPNase; NAD glycohydrolase; NAD hydrolase; NAD nucleosidase; NAD+ glycohydrolase; NAD+ nucleosidase; NADNUCLEOSID-RXN.e; diphosphopyridine nucleosidase; nicotinamide adenine dinucleotide glycohydrolase; nicotinamide adenine dinucleotide nucleosidase): H2O + NAD = H+ + Nicotinamide + ADPribose
- VMH NADN: Water + Nicotinamide adenine dinucleotide => h + ADPribose + Nicotinamide
- VMH NADNe: Water + Nicotinamide adenine dinucleotide => h + ADPribose + Nicotinamide
